glutathione:NADP+ oxidoreductase
KEGG reaction R00115

## Equation
2 Glutathione + NADP+ <=> Glutathione disulfide + NADPH + H+

## Compounds
* NADPH (C00005, C21H30N7O17P3)
* NADP+ (C00006, C21H29N7O17P3)
* Glutathione (C00051, C10H17N3O6S)
* H+ (C00080, H)
* Glutathione disulfide (C00127, C20H32N6O12S2)

## Substrate-product pairs
* NADPH / NADP+ (RC00001)
* Glutathione / Glutathione disulfide (RC00011)

## Pathways
* Glutathione metabolism (map00480)
* Metabolic pathways (map01100)

## Enzymes
* glutathione-disulfide reductase (EC 1.8.1.7)

## Orthologs
* glutathione reductase (NADPH) (GSR, gor, K00383): human GSR; budding yeast GLR1; Arabidopsis GR1, GR; E. coli gor

## Cross-references
* RHEA: 11743
